ATP6V0C (ATPase, H+ transporting, lysosomal 16kDa, V0 subunit c)
Signalling relations curated in SPIKE. Organism: Homo sapiens.

Interacts with: PDGFRB [PMID 1334459]; CERS2 (IP) [PMID 16189514]; MARK3 (IP) [PMID 16169070]; RBM10 (IP) [PMID 16713569]